Otp (MGI:MGI:99835)
Organism: Mus musculus
Type: Gene Ontology causal activity model

Annotated activities:
- Otp acts causally upstream of or within positive regulation of neuroblast proliferation [mutant phenotype: PMID 10557207]
- Otp acts causally upstream of or within neurohypophysis development (results in development of neurohypophysis pars nervosa) [mutant phenotype: PMID 10557207]
- Otp acts causally upstream of or within hypothalamus cell differentiation (occurs in hypothalamus; results in acquisition of features of neuroendocrine cell) [mutant phenotype: PMID 10557207]
- Otp acts causally upstream of or within forebrain neuron differentiation (occurs in diencephalon; results in acquisition of features of dopaminergic neuron) [mutant phenotype: PMID 17481897]